EC 2.5.1.86: trans,polycis-decaprenyl diphosphate synthase

Other names: (2Z,6Z,10Z,14Z,18Z,22Z,26Z,30Z,34E)-decaprenyl diphosphate synthase
Class: Transferases (EC 2.-.-.-) > Transferring alkyl or aryl groups, other than methyl groups (EC 2.5.-.-) > Transferring alkyl or aryl groups, other than methyl groups (EC 2.5.1.-)
Reaction catalysed:
- (2Z,6E)-farnesyl diphosphate + 7 isopentenyl diphosphate = (2Z,6Z,10Z,14Z,18Z,22Z,26Z,30Z,34E)-decaprenyl diphosphate + 7 diphosphate
Rhea reactions: (2Z,6E)-farnesyl diphosphate + 7 isopentenyl diphosphate = (2Z,6Z,10Z,14Z,18Z,22Z,26Z,30Z,34E)-decaprenyl diphosphate + 7 diphosphate (RHEA:47096)
Comments:
- The enzyme is involved in the biosynthesis of decaprenyl phosphate, which plays a central role in the biosynthesis of essential mycobacterial cell wall components, such as the mycolyl-arabinogalactan-peptidoglycan complex and lipoarabinomannan.
Cofactors recorded on its proteins: Mg(2+) (5), Mn(2+) (1)

Swiss-Prot proteins (5 in 5 organisms):
- Mycobacterium bovis (strain ATCC BAA-935 / AF2122/97): uppS (P60478)
- Mycobacterium leprae (strain TN): uppS (P38119)
- Mycobacterium tuberculosis (strain ATCC 25618 / H37Rv): uppS (P9WFF7)
- Mycobacterium tuberculosis (strain CDC 1551 / Oshkosh): uppS (P9WFF6)
- Mycolicibacterium smegmatis (strain ATCC 700084 / mc(2)155) (Mycobacterium smegmatis): uppS (A0R0S4)
